Participants:
- sphinga-4E,14Z-dienine [sphinga-4E,14Z-dienine(1+)]: CHEBI:83568; formula C18H36NO2, charge 1; SMILES CCC/C=C\CCCCCCCC/C=C/[C@@H](O)[C@@H]([NH3+])CO
- ATP [ATP(4−)]: CHEBI:30616; formula C10H12N5O13P3, charge -4; SMILES Nc1ncnc2c1ncn2[C@@H]1O[C@H](COP(=O)([O-])OP(=O)([O-])OP(=O)([O-])[O-])[C@@H](O)[C@H]1O
- sphinga-4E,14Z-dienine-1-phosphate [sphinga-4E,14Z-dienine-1-phosphate(1−)]: CHEBI:149632; formula C18H35NO5P, charge -1; SMILES CCC/C=C\CCCCCCCC/C=C/[C@@H](O)[C@@H]([NH3+])COP(=O)([O-])[O-]
- ADP [ADP(3−)]: CHEBI:456216; formula C10H12N5O10P2, charge -3; SMILES Nc1ncnc2c1ncn2[C@@H]1O[C@H](COP(=O)([O-])OP(=O)([O-])[O-])[C@@H](O)[C@H]1O
- H(+) [hydron]: CHEBI:15378; formula H, charge 1; SMILES [H+]
Reaction SMILES (left to right): CCC/C=C\CCCCCCCC/C=C/[C@@H](O)[C@@H]([NH3+])CO.NC1=NC=NC2=C1N=CN2[C@@H]1O[C@H](COP(=O)([O-])OP(=O)([O-])OP(=O)([O-])[O-])[C@@H](O)[C@H]1O>>CCC/C=C\CCCCCCCC/C=C/[C@@H](O)[C@@H]([NH3+])COP(=O)([O-])[O-].NC1=NC=NC2=C1N=CN2[C@@H]1O[C@H](COP(=O)([O-])OP(=O)([O-])[O-])[C@@H](O)[C@H]1O.[H+]
Status: approved, chemically balanced.

Literature: PMID:31916624

These participants make up RHEA:63956: sphinga-4E,14Z-dienine + ATP = sphinga-4E,14Z-dienine-1-phosphate + ADP + H(+)
Gene Ontology function: GO:0008481 sphingosine kinase activity
Specific form of: a sphingoid base + ATP = a sphingoid 1-phosphate + ADP + H(+) (RHEA:51496)
